Econazole
Bos taurus, Comparative Toxicogenomics Database, MeSH D004464

Interactions in context:
- Econazole inhibits the reaction [ADCYAP1 protein modified form results in increased secretion of Catecholamines] (PMID 12183654)

Effects on cell and tissue processes:
- Econazole inhibits the reaction [ADCYAP1 protein modified form results in increased manganese ion transmembrane transport], in Adrenal Medulla, Chromaffin Cells, Cells, Cultured (PMID 12183654)
- Econazole inhibits the reaction [[ADCYAP1 protein modified form results in increased manganese ion transmembrane transport] which results in increased uptake of Manganese], in Adrenal Medulla, Chromaffin Cells, Cells, Cultured (PMID 12183654)
- Econazole inhibits the reaction [Thapsigargin results in increased manganese ion transmembrane transport], in Adrenal Medulla, Chromaffin Cells, Cells, Cultured (PMID 12183654)
- Econazole inhibits the reaction [[Thapsigargin results in increased manganese ion transmembrane transport] which results in increased uptake of Manganese], in Adrenal Medulla, Chromaffin Cells, Cells, Cultured (PMID 12183654)
